Interaction graph and dynamic behavior of the PanNETs Boolean model
A systems biology approach to define mechanisms, phenotypes, and drivers in PanNETs with a personalized perspective. Silke D. Werle, et al. NPJ Syst Biol Appl. 2023;9:22. PMC10239456, F3

a The 198 directed edges in the static interaction graph depict the regulatory dependencies between the 56 nodes (genes/proteins). Here, arrows show activating regulations while bar-headed lines depict inhibitory interactions. Linear cascades of interactions are represented by dashed lines between the starting and the end node. The color of each node depicts its association to a specific pathway. b Percentage distribution of PanNET phenotypes in the wild type (unperturbed) as well after introducing common mutations like DAXX, TSC, or MEN1 knockout (KO). The complete phenotypical landscape with the activity of each node can be found in the Supplementary Figs. –.

Candidate Homo sapiens genes, from OCR of the figure and alias matching: DAXX, MDM2, TP53, PDX1, MEN1, SKP2, PTEN, MYC
